Coq3, coenzyme Q3 homolog, methyltransferase (yeast) (Mus musculus)
============================================================

Lipid-related gene in the LIPID MAPS Proteome Database (LMP001961). Gene ID 230027. UniProt Q8BMS4.

Synonyms: 4732433J24; C77934
Alternate names: hexaprenyldihydroxybenzoate methyltransferase, mitochondrial; DHHB-MT; DHHB-MTase; DHHB methyltransferase; Coenzyme Q (ubiquinone); coenzyme Q3 homolog methyltransferase; 2-polyprenyl-6-hydroxyphenol methylase; 2-polyprenyl-6-hydroxyphenyl methylase; 3-demethylubiquinone-9 3-methyltransferase; dihydroxyhexaprenylbenzoate methyltransferase; 3,4-dihydroxy-5-hexaprenylbenzoate methyltransferase
Map Location: 4 A3 4 9.11 cM
EC Number: 2.1.1.114
Catalytic Activity: S-adenosyl-L-methionine + 3,4-dihydroxy-5-all- trans-polyprenylbenzoate = S-adenosyl-L-homocysteine + 3-methoxy- 4-hydroxy-5-all-trans-polyprenylbenzoate.
Catalytic Activity: S-adenosyl-L-methionine + 3-(all-trans- polyprenyl)benzene-1,2-diol = S-adenosyl-L-homocysteine + 2- methoxy-6-(all-trans-polyprenyl)phenol.
Catalytic Activity: S-adenosyl-L-methionine + 3- demethylubiquinone-n = S-adenosyl-L-homocysteine + ubiquinone-n.
Pathway: Cofactor biosynthesis; ubiquinone biosynthesis.
Similarity: Belongs to the methyltransferase superfamily. UbiG/COQ3 family. {ECO:0000305}.
Subcellular Location: Mitochondrion matrix {ECO:0000305}.
KEGG pathways: Metabolic pathways; Ubiquinone and other terpenoid-quinone biosynthesis
Reactome pathways: Ubiquinol biosynthesis
GO function: 2-polyprenyl-6-methoxy-1,4-benzoquinone methyltransferase activity (IEA); 3-demethylubiquinone-9 3-O-methyltransferase activity (IEA); hexaprenyldihydroxybenzoate methyltransferase activity (IEA)
GO process: glycerol metabolic process (IEA); ubiquinone biosynthetic process (IEA)
GO component: mitochondrion (IDA)
Domains: S-adenosyl-L-methionine-dependent methyltransferase; Ubiquinone biosynthesis O-methyltransferase